Drug: Thioctic acid amide (JAN)
KEGG drug D00048
Also called: Lipoamide

Properties:
- Formula: C8H15NOS2
- Exact mass: 205.0595
- Mol weight: 205.35

Efficacy:
- Supplement (thioctic acid)

Classification:
- Anatomical Therapeutic Chemical (ATC) classification > A ALIMENTARY TRACT AND METABOLISM > A16 OTHER ALIMENTARY TRACT AND METABOLISM PRODUCTS > A16A OTHER ALIMENTARY TRACT AND METABOLISM PRODUCTS > A16AX Various alimentary tract and metabolism products > A16AX01 Thioctic acid
- Risk category of Japanese OTC drugs > Third-class OTC drugs > Inorganic and organic chemicals > Thioctic acid amide

Comment:
- Same as: C00248
- ATC code: A16AX01
- Chemical structure group: DG00146
- Product (DG00146): D00086<JP>

Cross-references:
- CAS: 940-69-2
- PubChem: 7847116
- ChEBI: 17460
- LigandBox: D00048
- J-GLOBAL: J25.390A
